A compound

Properties
Formula: C11H8
Exact mass: 140.0626
Mol weight: 140.18

This compound is 5-Phenyl-1,3-pentadiyne.
KEGG compound C17717

Cross-references
PubChem: 96024047
ChEBI: 81290
J-GLOBAL: J1.520.610A
